SynGO synapse annotation of Rpl38
Organism: Mus musculus
Type: Gene Ontology causal activity model
Rationale: The supplemental table S1 contains proteins identified in the PSD preparation (Synaptic junctional protein preparation). For proteins coming from datasets derived from PSD (detergent-resistant synaptic junctions) preparations without defined selection / enrichment of the pre- or postsynaptic compartment we cannot assign these proteins to excitatory and/or inhibitory nor to the presynapse or / and postsynapse without further information.. Experimental description: Briefly adult mouse brains (2-16 months, 20 animals, 10 g wet weight) were homogenized ... p. 915
Gene products: Rpl38

Annotated activities:
1. activity of Rpl38 [PMID 16452087]
   occurs in: synapse (part of brain) [PMID 16452087]